2-deoxy-D-ribose 1-phosphate degradation in Actinobacillus succinogenes (strain ATCC 55618 / DSM 22257 / CCUG 43843 / 130Z)

Class: Carbohydrate degradation

Sub-pathway: D-glyceraldehyde 3-phosphate and acetaldehyde from 2-deoxy-alpha-D-ribose 1-phosphate
Step 1 of 2: Phosphopentomutase, gene deoB (Asuc_0625), UniProt A6VM02, EC 5.4.2.7
  2-deoxy-alpha-D-ribose 1-phosphate = 2-deoxy-D-ribose 5-phosphate [RHEA:27658]
  alpha-D-ribose 1-phosphate = D-ribose 5-phosphate [RHEA:18793]
  Cofactors: Mn(2+)
  Location: Cytoplasm
  Evidence for the pathway: by sequence model
Step 2 of 2: Deoxyribose-phosphate aldolase, gene deoC (Asuc_2015), UniProt A6VQW4, EC 4.1.2.4
  2-deoxy-D-ribose 5-phosphate = D-glyceraldehyde 3-phosphate + acetaldehyde [RHEA:12821]
  Location: Cytoplasm
  Function: Catalyzes a reversible aldol reaction between acetaldehyde and D-glyceraldehyde 3-phosphate to generate 2-deoxy-D-ribose 5-phosphate.
  Evidence for the pathway: by sequence model
